Relations of Homo sapiens PAPSS2 in PathBank, through Pathway Commons
These relations were computed from reaction records, so a cited paper may support only one of the underlying steps.

PAPSS2 catalyses a step that precedes the step catalysed by SULT1A2 [PMID 447677, 8697101, 9566739, 9576487, 9668121, 9771708 and 8 more]; SULT1A3 [PMID 3860259, 6139755, 6770210, 6950087, 8126143, 9463486 and 14 more]; SULT1A4 [PMID 6139755, 6770210, 6950087, 9576487, 9668121, 9771708 and 5 more]; SULT2A1 [PMID 1588921, 2268288, 6950087, 7589785, 7678732, 7779757 and 23 more].